Malonyl-CoA biosynthesis in Streptococcus equi subsp. zooepidemicus (strain MGCS10565)

Class: Lipid metabolism

Sub-pathway: malonyl-CoA from acetyl-CoA
Step 1 of 1: Acetyl-coenzyme A carboxylase carboxyl transferase subunit alpha, gene accA (Sez_0417), UniProt B4U1C2, EC 2.1.3.15
  N(6)-carboxybiotinyl-L-lysyl-[protein] + acetyl-CoA = N(6)-biotinyl-L-lysyl-[protein] + malonyl-CoA [RHEA:54728]
  Location: Cytoplasm
  Function: Component of the acetyl coenzyme A carboxylase (ACC) complex. First, biotin carboxylase catalyzes the carboxylation of biotin on its carrier protein (BCCP) and then the CO(2) group is transferred by the carboxyltransferase to acetyl-CoA to form malonyl-CoA.
  Evidence for the pathway: by sequence model
Step 1 of 1: Acetyl-coenzyme A carboxylase carboxyl transferase subunit beta, gene accD (Sez_0416), UniProt B4U1C1, EC 2.1.3.15
  N(6)-carboxybiotinyl-L-lysyl-[protein] + acetyl-CoA = N(6)-biotinyl-L-lysyl-[protein] + malonyl-CoA [RHEA:54728]
  Cofactors: Zn(2+)
  Location: Cytoplasm
  Function: Component of the acetyl coenzyme A carboxylase (ACC) complex. Biotin carboxylase (BC) catalyzes the carboxylation of biotin on its carrier protein (BCCP) and then the CO(2) group is transferred by the transcarboxylase to acetyl-CoA to form malonyl-CoA.
  Evidence for the pathway: by sequence model
